ZC3HAV1L: innate immunity interactions
Curated in InnateDB. Organism: Homo sapiens.

APP physically associates with ZC3HAV1L (physical association). protein array, PMID 21832049
RNF2 (RING1B) physically associates with ZC3HAV1L (physical association). coimmunoprecipitation, epithelial cell, prostate gland, PMID 24457600